Pathway: UMP biosynthesis via salvage pathway
Organism: Bacillus anthracis (strain CDC 684 / NRRL 3495)

Class: Pyrimidine metabolism

Sub-pathway: UMP from uracil
Step 1 of 1: Uracil phosphoribosyltransferase, gene upp (BAMEG_5604), UniProt C3LFI9, EC 2.4.2.9
  UMP + diphosphate = 5-phospho-alpha-D-ribose 1-diphosphate + uracil [RHEA:13017]
  Cofactors: Mg(2+)
  Regulation: Allosterically activated by GTP.
  Evidence for the pathway: by sequence model

Sub-pathway: UMP from uridine
Step 1 of 1: Uridine kinase, gene udk (BAMEG_4645), UniProt C3L5Y6, EC 2.7.1.48
  uridine + ATP = UMP + ADP + H(+) [RHEA:16825]
  cytidine + ATP = CMP + ADP + H(+) [RHEA:24674]
  Location: Cytoplasm
  Evidence for the pathway: by sequence model
